# SO0072 - Shewanellaceae

Organism: Shewanellaceae
Source: RegPrecise 3
Regulator type: Transcription factor
Regulation mode: repressor
Genomes: Shewanella sp MR-4 (7 genes); Shewanella sp MR-7 (7 genes); Shewanella sp ANA-3 (7 genes); Shewanella oneidensis MR-1 (7 genes); Shewanella piezotolerans WP3 (6 genes); Shewanella denitrificans OS217 (7 genes); Shewanella frigidimarina NCIMB 400 (7 genes); Shewanella putrefaciens CN-32 (7 genes); Shewanella loihica PV-4 (7 genes); Shewanella baltica OS155 (7 genes); Shewanella amazonensis SB2B (7 genes); Shewanella sp W3-18-1 (7 genes); Shewanella woodyi ATCC 51908 (7 genes); Shewanella pealeana ATCC 700345 (7 genes)
Most common sites: TGTATCAATGTATTAATACA, TGTATTAATACATTGATACA, TGTATTAATTCATTGATACA, TGTATCAATGAATTAATACA, TGAATCACTGTATTAATACA

Regulated gene orthologs, most conserved first:
- SO0072 (Transcriptional regulator, GntR family, YtrA subfamily): 14 of 14 genomes (Shewmr4_0075, Shewmr7_0073, Shewana3_0077, SO_0072, swp_0109, Sden_0069, Sfri_3976, Sputcn32_0058, Shew_3779, Sbal_4277, Sama_3574, Sputw3181_4020, Swoo_4863, Spea_4189)
- SO0073 (ABC transporter, ATP-binding protein): 14 of 14 genomes (Shewmr4_0076, Shewmr7_0074, Shewana3_0078, SO_0073, swp_0110, Sden_0070, Sfri_3975, Sputcn32_0059, Shew_3778, Sbal_4276, Sama_3573, Sputw3181_4019, Swoo_4862, Spea_4188)
- SO0074 (ABC transporter permease protein): 14 of 14 genomes (Shewmr4_0077, Shewmr7_0075, Shewana3_0079, SO_0074, swp_0111, Sden_0071, Sfri_3974, Sputcn32_0060, Shew_3777, Sbal_4275, Sama_3572, Sputw3181_4018, Swoo_4861, Spea_4187)
- PF00561 (Hydrolase, alpha/beta hydrolase fold family): 14 of 14 genomes (Shewmr4_0074, Shewmr7_0072, Shewana3_0076, SO0071, swp_0108, Sden_0068, Sfri_3977, Sputcn32_0057, Shew_3780, Sbal_4278, Sama_3575, Sputw3181_4021, Swoo_4864, Spea_4190)
- COG4555 (Putative ABC-type Na+ transport system, ATPase component): 14 of 14 genomes (Shewmr4_0073, Shewmr7_0071, Shewana3_0075, SO0070, swp_0106, Sden_0067, Sfri_3978, Sputcn32_0056, Shew_3781, Sbal_4279, Sama_3576, Sputw3181_4022, Swoo_4865, Spea_4191)
- COG1668 (Predicted ABC-type Na+ efflux pump, permease component): 14 of 14 genomes (Shewmr4_0072, Shewmr7_0070, Shewana3_0074, SO0069, swp_0105, Sden_0066, Sfri_3979, Sputcn32_0055, Shew_3782, Sbal_4280, Sama_3577, Sputw3181_4023, Swoo_4866, Spea_4192)
- SO0068 (hypothetical protein): 13 of 14 genomes (Shewmr4_0071, Shewmr7_0069, Shewana3_0073, SO0068, Sden_0065, Sfri_3980, Sputcn32_0054, Shew_3783, Sbal_4281, Sama_3578, Sputw3181_4024, Swoo_4867, Spea_4193)

Biological process: Hypothetical ABC transporter
Regulator family: GntR/Others
